Pathway figure: Therapeutic prospects of nectin-4 in cancer: applications and value
Paper: Therapeutic prospects of nectin-4 in cancer: applications and value. Kaiyue Li, et al. Front Oncol. 2024;14:1354543. PMC11007101, F2
Candidate Homo sapiens genes, from OCR of the figure and alias matching: AKT1, ADAM17, SRC

Caption: the process of Nectin-4 regulating cancer development through PI3K/AKT pathway and promoting angiogenesis after hypoxia. Nectin-4 can downregulate miR-520c-3p to activate the PI3K/AKT/NF-κB pathway, promoting the progression and metastasis; Soluble nectin-4, which is formed by the shedding of Nectin-4 extracellular domain during hypoxia, can interact with integrin-β4 on endothelial cells to promote angiogenesis. This progress is realized via the Src, PI3K, Akt, and eNOS pathways, and may be related to PI3K-Akt-mediated NO formation.
